Ortholog: delta and Notch-like epidermal growth factor-related receptor
KEGG ortholog K24463
Symbol: DNER

[Functional classification]
- KEGG Orthology (KO) > Brite Hierarchies > Protein families: signaling and cellular processes > Domain-containing proteins not elsewhere classified
- Domain-containing proteins not elsewhere classified > EGF-like domain-containing proteins > hEGF domain-containing proteins

[Genes in model organisms]
- Homo sapiens (human): DNER
- Mus musculus (house mouse): Dner
- Rattus norvegicus (rat): Dner
- Danio rerio (zebrafish): dner

[References]
- Eiraku M et al. Delta/notch-like epidermal growth factor (EGF)-related receptor, a novel EGF-like repeat-containing protein targeted to dendrites of developing and adult central nervous system neurons. J Biol Chem 277:25400-7 (2002) doi:10.1074/jbc.M110793200
